Exoc1 (MGI:MGI:2445020)
GO-CAM causal activity model. Organism: Mus musculus.

Annotated activities:
- Exoc1 acts causally upstream of or within embryo implantation [mutant phenotype: PMID 26346620]